MNXR110531: R06780

Reaction: 3-phenylpropanoate = 3-(3-hydroxyphenyl)propanoate
Not balanced or not checked.
Compounds:
- 3-phenylpropanoate (MNXM1403; chebi:51057), C9H9O2, charge -1, SMILES O=C([O-])CCC1=CC=CC=C1
- 3-(3-hydroxyphenyl)propanoate (MNXM1634; chebi:57277), C9H9O3, charge -1, SMILES O=C([O-])CCC1=CC(O)=CC=C1

The same reaction in each source database:
- KEGG R06780: Phenylpropanoate <=> 3-(3-Hydroxyphenyl)propanoic acid
- ModelSEED rxn04595 (R06780): Phenylpropanoate = Dihydro-3-coumaric acid
